Organism: Mus musculus
Source: Phospho.ELM

Substrates and sites (2):
- Odc1 (ornithine decarboxylase, structural 1): S303 KKTVWKEQPGSDDEDESNEQT; PMID 1956339
- Stip1 (stress-induced phosphoprotein 1): T198 GSMDEEEEAATPPPPPPPKKE; PMID 11154072

Kinase or kinase group: CK2 group
